Regulon: HisR regulon
Species: Blautia hansenii DSM 20583
Database: RegPrecise 3
Biological process: Histidine biosynthesis
Effector: Histidine
Regulator family: TrpR
Regulator locus tag: BLAHAN_01640
Regulog: HisR - Clostridia-3
Regulator type: Transcription factor
Regulation mode: repressor
Size: 4 genes in 2 operons
Method: comparative genomics reconstruction; positions are relative to the first gene's start codon

Regulated operons:
- hisR. Site: AAATTTACTGTGCTACTATA at -68 (score 4.6). Genes: hisR (BLAHAN_01640): Predicted histidine repressor, TrpR family.
- hisX-hisY-hisZ. Site: CAATTTAGCATAGTAGAGAA at -61 (score 4.4). Genes: hisX (BLAHAN_01245): Histidine ABC transporter, histidine-binding protein (TC 3.A.1); hisY (BLAHAN_01244): Histidine ABC transporter, permease protein; hisZ (BLAHAN_01243): Histidine ABC transporter, ATP-binding protein.
